# uracil-DNA glycosylase 2
KEGG ortholog K10861
Symbol: UDG2, CCNO
EC: 3.2.2.-

## Diseases
- Primary ciliary dyskinesia (H00564)

## Functional classification
- KEGG Orthology (KO) > Brite Hierarchies > Protein families: genetic information processing > DNA repair and recombination proteins
- DNA repair and recombination proteins > Eukaryotic type > SSBR (single strand breaks repair) > BER (base exicision repair) > DNA glycosylases

## Genes in model organisms
- Homo sapiens (human): CCNO
- Mus musculus (house mouse): Ccno
- Rattus norvegicus (rat): Ccno
- Danio rerio (zebrafish): ccno

## References
- Hirst R et al. The cyclin-like uracil DNA glycosylase (UDG) of murine oocytes and its relationship to human and chimpanzee homologues. Gene 375:95-102 (2006) doi:10.1016/j.gene.2006.02.030
